H2AZ1
Organism: Homo sapiens

Complexes listed under this subunit:
1. BRD4, H2AZ1 [PDB; PDB:6ko2]
2. H2AZ1 x4, ANP32E x2 [PDB; PDB:4nft]
3. H2BC11, H2AZ1, ANP32E [PDB; PDB:4cay]
4. H2BC11 x4, H2AZ1 x4, VPS72 x4 [PDB; PDB:9inc, PDB:5fug]
5. CTCF-nucleophosmin-PARP-HIS-KPNA-LMNA-TOP complex: KPNA3, LMNA, NPM1, PARP1, H2AZ1, TOP2A, CTCF, KPNA1, H2AC18 [CORUM, Compleat; PMID 14759373]
6. SRCAP-associated chromatin remodeling complex: ZNHIT1, YEATS4, ACTL6A, H2AZ1, VPS72, SRCAP, EAF2, ACTR6, RUVBL2, RUVBL1 [CORUM, Compleat; PMID 15647280]